Organism: Homo sapiens
Source: HumanCyc (gene list; steps from MetaCyc)

Reaction steps:
1. a [protein]-L-cysteine + nitric oxide + dioxygen => a [protein] 3-nitrosothio-L-alanine + superoxide + H+
2. a [protein] 3-nitrosothio-L-alanine + glutathione <=> a [protein]-L-cysteine + S-nitrosoglutathione (spontaneous)
3. S-nitrosoglutathione + NADH + H+ => S-(hydroxysulfenamide)glutathione + NAD+ (EC 1.1.1.284)
   enzyme: S-nitrosoglutathione reductase, encoded by ADH5
4. S-(hydroxysulfenamide)glutathione + glutathione => glutathione disulfide + hydroxylamine (spontaneous)
5. 2 H+ + hydroxylamine + NADH => ammonium + H2O + NAD+ (EC 1.7.1.10)

Genes (1): ADH5

The pathway described above is: protein S-nitrosylation and denitrosylation

Identifier: PWY-7798
Pathway class: Protein Modification
Expected taxonomic range: Eukaryota; Bacteria; Archaea
